Physiological effects of heat shock
Biology of the Heat Shock Response and Protein Chaperones: Budding Yeast (Saccharomyces cerevisiae) as a Model System. Jacob Verghese, et al. Microbiol Mol Biol Rev. 2012 Jun;76(2):115-158. PMC3372250, F1

Physiological effects of heat shock. Immediate consequences of thermal stress are depicted as described in the text. Relevant proteins are depicted as colored balls. Three response pathways are shown to be induced by heat shock: the CWI (cell wall integrity) pathway, the ESR (environmental stress response), and the HSR (heat shock response). The physiological effects of ceramide and long-chain base synthesis and accumulation after heat shock are unknown.

Text mining of the figure suggests these Homo sapiens genes: MID2, MAP2K2, MAP2K1, NTHL1, RIMS1, HSF1, NR5A1, ESR1, ESR2, TPSAB1, TPSB2, TPP1, PPT1, BPIFA4P
